Curated chemical-gene interactions, Comparative Toxicogenomics Database
Organism: Mus musculus

The compound affects the expression of mRNA:
- Col4a1, Dynll1, Nppb (PMID 15721868)

Compound: benidipine (MeSH C061004)
